PRL
Organism: Homo sapiens
Protein name: Prolactin

Receptors in cell-cell communication lists:
1. PRLR (Prolactin receptor): listed by CellCall (via LIANA), CellChatDB (via LIANA), CellChatDB v2, CellPhoneDB (via LIANA), CellPhoneDB v5, CellTalkDB, Cellinker (via LIANA), ConnectomeDB2025, HPMR (via LIANA), ICELLNET (via LIANA), ICELLNET v2, LIANA consensus, LRdb, NicheNet v1, NicheNet v2, OmniPath ligrecextra, Pavlicev 2017, Qiao 2014, Ramilowski 2015, connectomeDB2020, iTALK; PRL signalling; secreted signaling; KEGG: hsa04060; Signaling by Prolactin; ligand-receptor; Cytokine: type 1; secreted ligand; literature supported; stimulation; PMID 23192981, 12580759, 18467331, 2558309, 11356126, 9626554, 10966654, 7984244, 22325776, 15082796, 23048206, 24243840, 18253483, 10585417, 9175708, 29145629, 21889455, 20053995, 16556730, 18988627, 20889499, 23331499, 16546209
2. ERBB2 (Receptor tyrosine-protein kinase erbB-2): listed by Cellinker (via LIANA), LIANA consensus, NicheNet v2
3. HLA-DQB2 (HLA class II histocompatibility antigen, DQ beta 2 chain): listed by CellPhoneDB (via LIANA), NicheNet v1; predicted
4. ERBB4 (Receptor tyrosine-protein kinase erbB-4): listed by NicheNet v1; predicted
5. HLA-DQB1 (HLA class II histocompatibility antigen, DQ beta 1 chain): listed by NicheNet v1; predicted
6. TRAM1 (Translocating chain-associated membrane protein 1): listed by NicheNet v1; predicted